NR1I3
Organism: Homo sapiens
Protein name: Nuclear receptor subfamily 1 group I member 3

Ligands in cell-cell communication lists:
- 17-Epiestriol: listed by MetaLinksDB; metabolite binding; score 393
- 17-Hydroxyprogesterone: listed by MetaLinksDB; metabolite binding; score 443
- 17a-Ethynylestradiol: listed by MetaLinksDB; metabolite binding; score 288
- 5a-Androstan-3b-ol: listed by MetaLinksDB; metabolite activation; score 700; score 813
- 5b-Dihydrotestosterone: listed by MetaLinksDB; metabolite binding; score 291
- 9-cis-Retinoic acid: listed by MetaLinksDB; metabolite binding; score 557; metabolite inhibition
- Aldosterone: listed by MetaLinksDB; metabolite binding; score 358
- Androstanedione: listed by MetaLinksDB; metabolite binding; score 290
- Androstenedione: listed by MetaLinksDB; metabolite binding; score 284
- Androstenol: listed by MetaLinksDB; metabolite binding; score 981; metabolite inhibition
- Bexarotene: listed by MetaLinksDB; metabolite binding; score 274
- Budesonide: listed by MetaLinksDB; metabolite binding; score 322
- Calcitriol: listed by MetaLinksDB; metabolite binding; score 554
- Cholic acid: listed by MetaLinksDB; metabolite binding; score 457
- Crustecdysone: listed by MetaLinksDB; metabolite binding; score 334
- Danazol: listed by MetaLinksDB; metabolite binding; score 569
- Dehydroepiandrosterone: listed by MetaLinksDB; metabolite binding; score 834; metabolite activation
- Desoximetasone: listed by MetaLinksDB; metabolite binding; score 389
- Dexamethasone: listed by MetaLinksDB; metabolite binding; score 784; metabolite inhibition
- Dihydrotestosterone: listed by MetaLinksDB; metabolite binding; score 779; metabolite activation
- Epitestosterone: listed by MetaLinksDB; metabolite binding; score 291
- Estradiol: listed by MetaLinksDB; metabolite activation; metabolite binding; score 645
- Ethynodiol Diacetate: listed by MetaLinksDB; metabolite binding; score 351
- Flunisolide: listed by MetaLinksDB; metabolite binding; score 294
- Fluocinonide: listed by MetaLinksDB; metabolite binding; score 437
- Fluorometholone: listed by MetaLinksDB; metabolite binding; score 249
- Flurandrenolide: listed by MetaLinksDB; metabolite binding; score 346
- Fluticasone propionate: listed by MetaLinksDB; metabolite binding; score 385
- Isoursodeoxycholic acid: listed by MetaLinksDB; metabolite binding; score 393
- Liothyronine: listed by MetaLinksDB; metabolite binding; score 335
- Lithocholic acid: listed by MetaLinksDB; metabolite binding; score 609
- Methyltestosterone: listed by MetaLinksDB; metabolite binding; score 352
- Mifepristone: listed by MetaLinksDB; metabolite binding; score 676
- Nandrolone: listed by MetaLinksDB; metabolite binding; score 652
- Norethindrone: listed by MetaLinksDB; metabolite binding; score 446
- Oleic acid: listed by MetaLinksDB; metabolite binding; score 388
- PA(16:0/16:0): listed by MetaLinksDB; metabolite binding; score 484
- Pentadecanoic acid: listed by MetaLinksDB; metabolite binding; score 800
- Permethrin: listed by MetaLinksDB; metabolite activation; score 725
- Phenytoin: listed by MetaLinksDB; metabolite activation; score 777
- Prednisolone: listed by MetaLinksDB; metabolite binding; score 306
- Pregnenolone: listed by MetaLinksDB; metabolite activation
- Progesterone: listed by MetaLinksDB; metabolite binding; score 676
- Simvastatin: listed by MetaLinksDB; metabolite activation; score 700
- Spironolactone: listed by MetaLinksDB; metabolite binding; score 489
- Stanozolol: listed by MetaLinksDB; metabolite binding; score 301
- Testosterone: listed by MetaLinksDB; metabolite binding; score 779; metabolite activation
- Testosterone Propionate: listed by MetaLinksDB; metabolite binding; score 521
- all-trans-Retinoic acid: listed by MetaLinksDB; metabolite binding; score 837